Organism: Homo sapiens

Subunits
Serine/threonine-protein phosphatase 2B catalytic subunit alpha isoform (PPP3CA, UniProt Q08209), EC 3.1.3.16. Calcium-dependent, calmodulin-stimulated protein phosphatase. Many of the substrates contain a PxIxIT motif. This subunit may have a role in the calmodulin activation of calcineurin. Dephosphorylates DNM1L, HSPB1 and SSH1.
Serine/threonine-protein phosphatase 2B catalytic subunit beta isoform (PPP3CB, UniProt P16298), EC 3.1.3.16. Calcium-dependent, calmodulin-stimulated protein phosphatase. This subunit may have a role in the calmodulin activation of calcineurin.
Calcipressin-1 (RCAN1, UniProt P53805). Inhibits calcineurin-dependent transcriptional responses by binding to the catalytic domain of calcineurin A. Could play a role during central nervous system development

Enzyme or complex: PPP3CA-PPP3CA-RCAN1 complex